MOCO_RNA_motif regulon
Vibrio cholerae O1 biovar eltor str. N16961, RegPrecise 3

Biological process: Molybdopterin biosynthesis; Molybdenum homeostasis
Effector: Molybdenum
Regulator family: RF01055
Regulog: MOCO_RNA_motif - Vibrionales
Regulator type: RNA regulatory element
Size: 5 genes in 1 operons
Method: comparative genomics reconstruction; positions are relative to the first gene's start codon

Regulated operons:
- moaA-moaB-moaC-moaD-moaE. Element: CTTGGCCTTAACTCC... at -112 (score 98.3). Genes: moaA (VC1024): Molybdenum cofactor biosynthesis protein MoaA; moaB (VC1025): Molybdenum cofactor biosynthesis protein MoaB; moaC (VC1026): Molybdenum cofactor biosynthesis protein MoaC; moaD (VC1027): Molybdenum cofactor biosynthesis protein MoaD; moaE (VC1028): Molybdenum cofactor biosynthesis protein MoaE.
